1,8-dinitro-4,5-dihydroxyanthraquinone
Homo sapiens, Comparative Toxicogenomics Database, MeSH C538818

Interactions in context:
- KIAA1217 gene SNP affects the susceptibility to 1,8-dinitro-4,5-dihydroxyanthraquinone (PMID 25622337)
- LITATS1 gene SNP affects the susceptibility to 1,8-dinitro-4,5-dihydroxyanthraquinone (PMID 25622337)
- NWD2 gene SNP affects the susceptibility to 1,8-dinitro-4,5-dihydroxyanthraquinone (PMID 25622337)
